a macrolide antibiotic (cpd44368) in ModelSEED biochemistry

MetaCyc Macrolide-Antibiotics

Formed in:
- H2O [inside] + ATP [inside] + a macrolide antibiotic [inside] => ADP [inside] + Phosphate [inside] + H+ [inside] + a macrolide antibiotic [outside] (rxn58840)